SynGO synapse annotation of Abi3
GO-CAM causal activity model. Organism: Rattus norvegicus.
Rationale: Figure 1c: NESH (ABI3) was detected in synaptosomal fractions prepared from rat hippocampal lysate. Figure 1d: "Cellular localization of NESH was examined in primary cultured hippocampal neuron at 19 DIV. Mature hippocampal neurons were double-stained with antibodies against NESH, SPIN90 or PSD95 and with Alexa Fluor 594-conjugated phalloidin.". Experimental description: M&M: "For primary neuronal cultures, hippocampal neurons were dissected from E18-E19 Sprague-Dawley rat embryos," antibody: "To generate anti-NESH antibody, a cDNA corresponding to the C-terminal region of NESH (amino acids 204-367) was amplified by PCR and subcloned into pGEX4T-1 vector for GST fusion protein expression."

Annotated activities:
1. activity of Abi3 [PMID 22485184]
   occurs in: postsynapse (part of glutamatergic synapse (part of hippocampal formation)) [PMID 22485184]

Gene products: Abi3